MNXR206221: reaction in the MetaNetX namespace

Reaction: 2-Palmitoylglycerophosphocholine (MNXM1560699) [side 1] = 2-Palmitoylglycerophosphocholine (MNXM1560699) [side 2]
Mass and charge balanced. Transport between compartments.
Compounds:
- 2-Palmitoylglycerophosphocholine (MNXM1560699; vmhM:pchol2palm_hs), C23H48NO7P, charge 0, SMILES CCCCCCCCCCCCCCC(=O)OC(CO)COP(=O)([O-])OCC[N+](C)(C)C

The same reaction in each source database:
- VMH PCHOL2PALM_HSte: 2-Palmitoylglycerophosphocholine [extracellular] => 2-Palmitoylglycerophosphocholine [cytosol]
